Proposed biosynthetic pathway of cepharanthine
Identification and Characterization of Two Se6OMTs from Stephania epigaea Offer Novel Insights into the Biosynthetic Pathway of Cepharanthine. Jingyi Gan, et al. Metabolites. 2025 Feb;15(2). PMC11857138, F1

Proposed biosynthetic pathway of cepharanthine. Solid arrows indicate known pathways, whereas dashed arrows represent reactions that are either unknown or involve multiple steps. 6OMT, norcoclaurine 6-O-methyltransferase; CNMT, coclaurine N-methyltransferase; NMCH, N-methylcoclaurine 3′-hydroxylase; 4′OMT, 3′-hydroxy-N-methylcoclaurine 4′-O-methyltransferase; PS reaction, Pictet–Spengler reaction
